Organism: Homo sapiens
Source: DisGeNet, disease

Members (3):
- BMS1, GJB6, ITGB4

Category: Hidrotic Ectodermal Dysplasia